Relations of Homo sapiens SLC25A47 in Comparative Toxicogenomics Database, through Pathway Commons

SLC25A47 is affected by 2,3,7,8-tetrachlorodibenzodioxine [PMID 22298810, 26377647]; Resveratrol [PMID 23557933]; aflatoxin B1 [PMID 22100608]; atrazine [PMID 22378314]; benzo[a]pyrene [PMID 27901495, 32234424]; bisphenol A [PMID 31601247]; diazinon [PMID 22964155]; fulvestrant [PMID 31601247]; paracetamol [PMID 21420995, 25704631, 29246445]; perfluorooctane-1-sulfonic acid [PMID 27153767]; perfluorooctanoic acid [PMID 27153767, 28511854]; testosterone [PMID 33359661]; toluene [PMID 26717081]; tris(2-butoxyethyl) phosphate [PMID 29024780]; valproic acid [PMID 29154799].